Pathway: glycerophospholipid metabolism
Organism: Corynebacterium kroppenstedtii (strain DSM 44385 / JCM 11950 / CIP 105744 / CCUG 35717)

Class: Membrane lipid metabolism

Member: Glycerol-3-phosphate dehydrogenase [NAD(P)+], gene gpsA (ckrop_1209), UniProt C4LJE8, EC 1.1.1.94
  dihydroxyacetone phosphate + NADH + H(+) => sn-glycerol 3-phosphate + NAD(+) [RHEA:11092]
  dihydroxyacetone phosphate + NADPH + H(+) => sn-glycerol 3-phosphate + NADP(+) [RHEA:11096]
  Location: Cytoplasm
  Evidence for the pathway: by sequence model
